ATG3: pathway-derived functional interactions
Reactome functional interaction network. Organism: Homo sapiens.

ATG3 is acted on by [catalysis] ATG12, ATG16L1, ATG5, WIPI2.
ATG3 is functionally linked, without direction, to [same complex, shared input] ATG7.